tetra-methyl-lignoceric-acid (cpd16977) in ModelSEED biochemistry

formula C28H55O2, charge -1, mass 423.0

BiGG tamlgnc, tmlgnc

Formed in:
- 2 NADPH + 3 H+ + D-methylmalonyl-CoA + tri-methyl behenic acid <=> H2O + 2 NADP + CoA + CO2 + tetra-methyl-lignoceric-acid (rxn13473)
Consumed in:
- 2 NADPH + 3 H+ + D-methylmalonyl-CoA + tetra-methyl-lignoceric-acid <=> H2O + 2 NADP + CoA + CO2 + penta-methyl hexacosanoate (rxn13474)